Enzyme: E1 NEDD8-activating enzyme
EC 6.2.1.64
Class: Ligases > Forming carbon-sulfur bonds > Acid-thiol ligases
Systematic name: [NEDD8 protein]:[E1 NEDD8-activating enzyme] ligase (AMP-forming)
Also called: NEDD-activating enzyme E1; NAE1 (gene name); UBA3 (gene name)

[Reaction]
- ATP + [NEDD8 protein] + [E1 NEDD8-activating enzyme]-L-cysteine = AMP + diphosphate + [E1 NEDD8-activating enzyme]-S-[NEDD8 protein]-yl-L-cysteine

[Substrates]
- ATP; [NEDD8 protein]; [E1 NEDD8-activating enzyme]-L-cysteine

[Products]
- AMP; diphosphate; [E1 NEDD8-activating enzyme]-S-[NEDD8 protein]-yl-L-cysteine

[Comment]
- Some RING-type E3 ubiquitin transferase (EC 2.3.2.27) are not able to bind a substrate protein directly. Instead, they form complexes with a cullin scaffold protein and a substrate recognition module, which are known as CRL (Cullin-RING-Ligase) complexes. The cullin protein needs to be activated by the ubiquitin-like protein NEDD8 in a process known as neddylation. Like ubiquitin, the NEDD8 protein ends with two glycine residues. The E1 NEDD8-activating enzyme activates NEDD8 in an ATP-dependent reaction by forming a high-energy thioester intermediate between NEDD8 and one of its cysteine residues. The activated NEDD8 is subsequently transferred to a cysteine residue of EC 2.3.2.34, E2 NEDD8-conjugating enzyme, and is eventually conjugated to a lysine residue of specific substrates in the presence of the appropriate E3 transferase (EC 2.3.2.32, cullin-RING-type E3 NEDD8 transferase).

[Orthologs]
- NEDD8-activating enzyme E1 (UBA3, UBE1C, K10686): human UBA3; budding yeast UBA3; Arabidopsis ECR1

[History]
- EC 6.2.1.64 created 2020

[References]
- Osaka F et al. A new NEDD8-ligating system for cullin-4A. Genes Dev 12:2263-8 (1998) PMID:9694792
- Gong L and Yeh ET. Identification of the activating and conjugating enzymes of the NEDD8 conjugation pathway. J Biol Chem 274:12036-42 (1999) PMID:10207026
